LSM10: pathway-derived functional interactions
Reactome functional interaction network. Organism: Homo sapiens.

- LSM10 is functionally linked, without direction, to [same complex, shared input] NCBP1, NCBP2, SLBP.
- LSM10 is functionally linked, without direction, to [same complex] LSM11, SNRPB, SNRPD3, SNRPE, SNRPF, SNRPG, ZNF473.